Organism: Halobacterium salinarum (strain ATCC 700922 / JCM 11081 / NRC-1) (Halobacterium halobium)

Member: 7-cyano-7-deazaguanine synthase, gene queC (VNG_6303G), UniProt Q9HHN8, EC 6.3.4.20
  7-carboxy-7-carbaguanine + NH4(+) + 2 ATP => 7-cyano-7-carbaguanine + 2 AMP + 2 diphosphate + 2 H(+) [RHEA:27982]
  7-carboxy-7-carbaguanine + ATP + H(+) => 7-carboxyadenylyl-7-carbaguanine + diphosphate [RHEA:85175]
  7-carboxyadenylyl-7-carbaguanine + NH4(+) => 7-amido-7-carbaguanine + AMP + 2 H(+) [RHEA:85179]
  7-amido-7-carbaguanine + ATP => 7-iminomethyladenylyl-7-carbaguanine + diphosphate [RHEA:85183]
  7-iminomethyladenylyl-7-carbaguanine => 7-cyano-7-carbaguanine + AMP + H(+) [RHEA:85187]
  Cofactors: Zn(2+)
  Evidence for the pathway: by sequence model

Pathway: 7-cyano-7-deazaguanine biosynthesis (purine metabolism) in Halobacterium salinarum (strain ATCC 700922 / JCM 11081 / NRC-1) (Halobacterium halobium).
